Reactions with no subsystem in Corynebacterium striatum (part 2 of 7)
Subsystem of iCstr1197FB23 (BioModels MODEL2304270003), a genome-scale metabolic model of Corynebacterium striatum. It holds 966 reactions and 412 genes.

- 4 H+ + Hexadecanoate (n-C16:0) + Malonyl CoA + 3 NADPH + O2 -> CO2 + CoA + 3 H2O + 3 NADP+ + Octadecenoate (n-C18:1) in the default. Fatty acid synthase  n C181, encoded by I6J27_05680. MetaNetX MNXR99406.
- Acetyl-CoA + Cys-1D-myo-inositol 2-deoxy-D-glucopyranoside -> CoA + Mycothiol (reduced) + H+ in the default. Mycothiol synthase, encoded by I6J27_05290. MetaNetX MNXR101740.
- Bimane + Mycothiol (reduced) -> Bimane conjugated mycothiol (mtb) + 2 H+ in the default. BMNMSHS, no gene assigned. MetaNetX MNXR96312.
- Bimane conjugated mycothiol (mtb) + H2O -> Acetyl-cystine-bimane + 1D-myo-inositol 2-deoxy-D-glucopyranoside in the default. MSHAMID, encoded by I6J27_11440. MetaNetX MNXR101738.
- Acetyl-cystine-bimane (acysbmn_c) <-> Acetyl-cystine-bimane (acysbmn_e) in the default. ACYSBMNt, no gene assigned. MetaNetX MNXR95428.
- ATP + L-Cysteine + 1D-myo-inositol 2-deoxy-D-glucopyranoside -> AMP + Cys-1D-myo-inositol 2-deoxy-D-glucopyranoside + H+ + Diphosphate in the default. Cys-1D-myo-inositol 2-deoxy-D-glucopyranoside synthase, encoded by I6J27_09615. MetaNetX MNXR96721.
- 2 Mycothiol (reduced) + NADP+ <-> H+ + Mycothiol (oxidized - dimer) + NADPH in the default. MYCTR, encoded by I6J27_07950. MetaNetX MNXR101792.
- Oxidized glutathione + 2 Mycothiol (reduced) -> 2 Reduced glutathione + Mycothiol (oxidized - dimer) in the default. MYCTR2, encoded by I6J27_07950. MetaNetX MNXR101793.
- Glutaredoxin (oxidized) + 2 Reduced glutathione -> Glutaredoxin (reduced) + Oxidized glutathione in the default. Glutaredoxin reductase (EC 1.8.4.2), no gene assigned. MetaNetX MNXR100431.
- ADP + Glutaredoxin (reduced) -> DADP + Glutaredoxin (oxidized) + H2O in the default. Ribonucleoside-diphosphate reductase (ADP) (glutaredoxin), encoded by I6J27_06145 or (I6J27_05525 and I6J27_05535) or (I6J27_05525 and I6J27_06145) or (I6J27_06145 and I6J27_06150). MetaNetX MNXR104061.
- GDP + Glutaredoxin (reduced) -> DGDP + Glutaredoxin (oxidized) + H2O in the default. Ribonucleoside-diphosphate reductase (GDP) (glutaredoxin), encoded by I6J27_06145 or (I6J27_05525 and I6J27_05535) or (I6J27_05525 and I6J27_06145) or (I6J27_06145 and I6J27_06150). MetaNetX MNXR104063.
- CDP + Glutaredoxin (reduced) -> DCDP + Glutaredoxin (oxidized) + H2O in the default. Ribonucleoside-diphosphate reductase (CDP) (glutaredoxin), encoded by I6J27_06145 or (I6J27_05525 and I6J27_05535) or (I6J27_05525 and I6J27_06145) or (I6J27_06145 and I6J27_06150). MetaNetX MNXR104065.
- Glutaredoxin (reduced) + UDP -> DUDP + Glutaredoxin (oxidized) + H2O in the default. Ribonucleoside-diphosphate reductase (UDP) (glutaredoxin), encoded by I6J27_06145 or (I6J27_05525 and I6J27_05535) or (I6J27_05525 and I6J27_06145) or (I6J27_06145 and I6J27_06150). MetaNetX MNXR104067.
- ATP + Reduced glutathione + H2O -> ADP + Reduced glutathione + H+ + Phosphate in the default. Glutathione export via ABC system (cytoplasm to periplasm), encoded by I6J27_09280 or I6J27_01700. Rhea 29787, 29788; MetaNetX MNXR100447.
- ATP + Reduced glutathione + H2O -> ADP + Reduced glutathione + H+ + Phosphate in the default. Reduced glutathione via ABC system (periplasm), encoded by (I6J27_01475 and I6J27_06475 and I6J27_06480) or (I6J27_01460 and I6J27_01475 and I6J27_06475 and I6J27_06480) or (I6J27_01475 and I6J27_05900 and I6J27_06475 and I6J27_06480). Rhea 29787, 29788; MetaNetX MNXR100448.
- 4 H+ + Malonyl CoA + 3 NADPH + O2 + Tetradecanoate (n-C14:0) -> CO2 + CoA + 3 H2O + Hexadecenoate (n-C16:1) + 3 NADP+ in the default. Fatty acid synthase  n C161, encoded by I6J27_05680. MetaNetX MNXR99400.
- Dihydrolipoamide + NAD+ -> H+ + Lipoamide + NADH in the default. Pyruvate dehydrogenase (dihydrolipoamide dehydrogenase) reversible (EC 1.8.1.4), encoded by I6J27_01255. Rhea 33059, 33060; KEGG R01698; MetaNetX MNXR100066.
- 2-Oxoglutarate + H+ + Lipoamide <-> CO2 + S Succinyldihydrolipoamide in the default. Oxoglutarate dehydrogenase (lipoamide) (EC 1.2.4.2), encoded by I6J27_11000. MetaNetX MNXR95657.
- CoA + S Succinyldihydrolipoamide -> Dihydrolipoamide + Succinyl-CoA in the default. Oxoglutarate dehydrogenase (dihydrolipoamide S-succinyltransferase) (EC 2.3.1.61), encoded by I6J27_07155. MetaNetX MNXR95656.
- H+ + Lipoamide + Pyruvate -> S-Acetyldihydrolipoamide + CO2 in the default. Pyruvate dehydrogenase (lipoamide) (EC 1.2.4.1), encoded by (I6J27_07155 and I6J27_06910) or (I6J27_07155 and I6J27_01255 and I6J27_06910). MetaNetX MNXR102427.
- 2-(alpha-Hydroxyethyl)thiamine diphosphate <-> Acetaldehyde + Thiamine diphosphate + H+ in the default. PDC, encoded by I6J27_02410.
- Acetaldehyde (acald_e) <-> Acetaldehyde (acald_c) in the default. Acetaldehyde reversible transport, spontaneous (no gene). MetaNetX MNXR95212.
- 2-(alpha-Hydroxyethyl)thiamine diphosphate + Pyruvate -> (S)-2-Acetolactate + H+ + Thiamine diphosphate in the default. Acetolactate synthase, encoded by I6J27_12730.
- 2-(alpha-Hydroxyethyl)thiamine diphosphate + Pyruvate -> (S)-2-Acetolactate + Thiamine diphosphate + H+ in the default. Acetolactate synthase (step 2), encoded by I6J27_02410.
- L-Aspartate 4-semialdehyde + Pyruvate -> 2,3-Dihydrodipicolinate + 2 H2O + H+ in the default. Dihydrodipicolinate synthase, encoded by I6J27_08125. Rhea 14845, 14846; MetaNetX MNXR125801.
- 2,3-Dihydrodipicolinate + H+ + NADPH -> NADP+ + 2,3,4,5-Tetrahydrodipicolinate in the default. Dihydrodipicolinate reductase (NADPH) (EC 1.3.1.26), encoded by I6J27_08115. MetaNetX MNXR134418.
- H2O + Pyruvate + Ubiquinone-8 -> Acetate + CO2 + Ubiquinol-8 in the default. Pyruvate oxidase, encoded by I6J27_05155. Rhea 29167, 29168; MetaNetX MNXR103067.
- H+ + Pyruvate -> Acetaldehyde + CO2 in the default. Pyruvate decarboxylase (EC 4.1.1.1), encoded by I6J27_06400. Rhea 45484, 45485; KEGG R00224; MetaNetX MNXR103379.
- (S)-2-Hydroxyglutarate + NAD+ <-> 2-Oxoglutarate + H+ + NADH in the default. (S)-alpha-hydroxyglutarate dehydrogenase (EC 1.1.1.272, 1.1.1.399), encoded by I6J27_06525. MetaNetX MNXR95630.
- 1,5-Diaminopentane + 2-Oxoglutarate -> L-Glutamate + H2O + Piperideine in the default. Cadaverine aminotranferase, no gene assigned. MetaNetX MNXR97139.
- Glyceraldehyde 3-phosphate + L-Glutamine + D-Ribulose 5-phosphate <-> L-Glutamate + 3 H2O + H+ + Phosphate + Pyridoxal 5'-phosphate in the default. Pyridoxal 5-phosphate synthase (EC 4.3.3.6), encoded by I6J27_13515 and I6J27_13520. KEGG R07456; MetaNetX MNXR103369.
- 2 H2O + NAD+ + Piperideine -> 5-Aminopentanoate + 2 H+ + NADH in the default. Piperideine dehydrogenase (EC 1.5.1), no gene assigned. MetaNetX MNXR103138.
- 2-Oxoglutarate + CoA + 2 Oxidized ferredoxin -> CO2 + 2 Reduced ferredoxin + 3 H+ + Succinyl-CoA in the default. MNXR84838, encoded by I6J27_11000.
- 2-C-methyl-D-erythritol 2,4-cyclodiphosphate + 2 Reduced ferredoxin + 6 H+ -> 2 Oxidized ferredoxin + H2O + (2E)-4-hydroxy-3-methylbut-2-en-1-yl diphosphate in the default. HMEDS, encoded by I6J27_07935.
- (2E)-4-hydroxy-3-methylbut-2-en-1-yl diphosphate + NADH -> H2O + Isopentenyl diphosphate + NAD+ + 2 H+ in the default. HMEDR, encoded by I6J27_11315.
- Farnesyl diphosphate + 7 Isopentenyl diphosphate + H+ -> (E,E,E,E,E,E,E,Z,Z) Decaprenyl diphosphate + 7 Diphosphate in the default. DCPDPS, no gene assigned. MetaNetX MNXR97190.
- (E,E,E,E,E,E,E,Z,Z) Decaprenyl diphosphate + Isopentenyl diphosphate -> Diphosphate + Undecaprenyl diphosphate in the default. UDPDPS2, encoded by I6J27_06670. MetaNetX MNXR105053.
- H2O + Undecaprenyl diphosphate -> H+ + Phosphate + Undecaprenyl phosphate in the default. Undecaprenyl-diphosphatase, encoded by I6J27_01725. Rhea 17069, 17070; MetaNetX MNXR105042.
- Undecaprenyl phosphate + UDP-N-acetylmuramoyl-L-alanyl-D-glutamyl-meso-2,6-diaminopimeloyl-D-alanyl-D-alanine -> Undecaprenyl-diphospho-N-acetylmuramoyl-L-alanyl-D-glutamyl-meso-2,6-diaminopimeloyl-D-alanyl-D-alanine + UMP + H+ in the default. Phospho-N-acetylmuramoyl-pentapeptide-transferase (meso-2,6-diaminopimelate) (EC 2.7.8.13), encoded by I6J27_07350. MetaNetX MNXR102373.
- Geranylgeranyl diphosphate + 7 Isopentenyl diphosphate + H+ -> 7 Diphosphate + Undecaprenyl diphosphate in the default. IPDPUDCT, encoded by I6J27_06670.
- All trans Decaprenyl diphosphate + Isopentenyl diphosphate + H+ -> Diphosphate + Undecaprenyl diphosphate in the default. Undecaprenyl-diphosphate synthase, encoded by I6J27_06670. MetaNetX MNXR105052.
- 2-Oxoglutarate + H+ -> CO2 + Succinic semialdehyde in the default. 2 oxoglutarate decarboxylase (EC 4.1.1.71), encoded by I6J27_11000 or I6J27_00730. Rhea 10524, 10525; KEGG R00272; MetaNetX MNXR102243.
- Glycylphenylalanine + H2O <-> Glycine + L-Phenylalanine in the default. Gly-Phe aminopeptidase, encoded by I6J27_08975.
- Gly-Tyr + H2O <-> Glycine + L-Tyrosine in the default. Gly-Try aminopeptidase, encoded by I6J27_08975.
- Glycine (gly_c) <-> Glycine (gly_p) in the default. Glycine transport via facillitated diffusion, no gene assigned.
- ATP + Glycine + H2O -> ADP + Glycine + H+ + Phosphate in the default. Glycine transport via ABC system, encoded by I6J27_08220. MetaNetX MNXR100367.
- Glycine + H2O + O2 -> Glyoxylate + Hydrogen peroxide + H+ + Ammonia in the default. Glycine oxidase, encoded by I6J27_07820.
- ATP + L-Cysteine + 1-deoxy-D-xylulose 5-phosphate + L-Tyrosine -> 4-Hydroxy-benzyl alcohol + 4-Methyl-5-(2-phosphoethyl)-thiazole + L-Alanine + AMP + CO2 + H2O + H+ + Diphosphate in the default. Thiazole phosphate synthesis, encoded by I6J27_07810 or I6J27_11375 or I6J27_01065. MetaNetX MNXR104858.
- S-Adenosyl-L-methionine + ATP + L-Cysteine + 1-deoxy-D-xylulose 5-phosphate + NADPH + L-Tyrosine + H+ -> 4-Methyl-5-(2-phosphoethyl)-thiazole + L-Alanine + AMP + CO2 + 4-Cresol + 5'-Deoxyadenosine + 2 H2O + L-Methionine + NADP+ + Diphosphate in the default. Thiazole phosphate synthesis, encoded by I6J27_07820.
- 4-Cresol (4crsol_c) -> 4-Cresol (4crsol_e) in the default. Cresol transport via diffusion, no gene assigned.
- 5'-Deoxyadenosine + H2O -> 5'-deoxyribose + Adenine in the default. 5'-deoxyadenosine nuclosidase, no gene assigned. Rhea 29859, 29860; MetaNetX MNXR95069.
- 5'-deoxyribose (5drib_c) -> 5'-deoxyribose (5drib_e) in the default. 5-Deoxy-D-ribose transport by diffusion, no gene assigned.
- Adenosine + Phosphate <-> Adenine + Alpha-D-Ribose 1-phosphate in the default. Purine-nucleoside phosphorylase (Adenosine), encoded by I6J27_06850.
- Deoxyadenosine + Phosphate <-> 2-Deoxy-D-ribose 1-phosphate + Adenine in the default. Purine-nucleoside phosphorylase (Deoxyadenosine), encoded by I6J27_06850.
- Deoxyuridine + Phosphate <-> 2-Deoxy-D-ribose 1-phosphate + Uracil in the default. Deoxyuridine phosphorylase, encoded by I6J27_06850.
- Deoxyguanosine + Phosphate <-> 2-Deoxy-D-ribose 1-phosphate + Guanine in the default. Purine-nucleoside phosphorylase (Deoxyguanosine), encoded by I6J27_06850.
- Deoxyinosine + Phosphate <-> 2-Deoxy-D-ribose 1-phosphate + Hypoxanthine in the default. Purine-nucleoside phosphorylase (Deoxyinosine), encoded by I6J27_06850.
- Inosine + Phosphate <-> Hypoxanthine + Alpha-D-Ribose 1-phosphate in the default. Purine-nucleoside phosphorylase (Inosine), encoded by I6J27_06850.
- Phosphate + N Ribosylnicotinamide <-> Nicotinamide + Alpha-D-Ribose 1-phosphate + H+ in the default. Purine-nucleoside phosphorylase, encoded by I6J27_06850.
- Phosphate + Xanthosine <-> Alpha-D-Ribose 1-phosphate + Xanthine in the default. Purine-nucleoside phosphorylase (Xanthosine), encoded by I6J27_06850.
- Alpha-D-Ribose 5-phosphate + Uracil -> H2O + Pseudouridine 5 phosphate in the default. Pseudouridylate synthase, encoded by I6J27_07455. MetaNetX MNXR103310.
- Alpha-D-Ribose 5-phosphate + Uracil <-> H2O + Pseudouridine 5 phosphate in the default. YUMP synthetase, encoded by I6J27_07455 or I6J27_08065 or I6J27_00185 or I6J27_03965. MetaNetX MNXR103310.
- Uracil (ura_c) -> Uracil (ura_p) in the default. Uracil export via facillitated diffusion (periplasm), no gene assigned.
- H+ (h_p) + Uracil (ura_p) -> H+ (h_c) + Uracil (ura_c) in the default. Uracil transport in via proton symport (periplasm), encoded by I6J27_08275. Rhea 29239, 29240; MetaNetX MNXR105148.
- L-Homocysteine + 5 Methyltetrahydropteroyltri L glutamate C25H36N8O12 <-> Tetrahydropteroyltri L glutamate C24H34N8O12 + L-Methionine in the default. MS_1, no gene assigned.
- L-Phenylalanine <-> D-phenylalanine in the default. Phenylalanine racemase, no gene assigned.
- FAD + H2O + D-phenylalanine -> FADH2 + Ammonium + Phenylpyruvate + 2 H+ in the default. D Amino acid dehydrogenase  phe D, encoded by I6J27_08435.
- Dihydroxyacetone phosphate + L-Glutamine + D-Ribulose 5-phosphate -> L-Glutamate + 3 H2O + H+ + Phosphate + Pyridoxal 5'-phosphate in the default. PDBL_3, encoded by I6J27_13515 and I6J27_13520.
- Dihydroxyacetone phosphate + L-Glutamine + Alpha-D-Ribose 5-phosphate -> L-Glutamate + 3 H2O + H+ + Phosphate + Pyridoxal 5'-phosphate in the default. PDBL_4, encoded by I6J27_13515 and I6J27_13520.
- Glyceraldehyde 3-phosphate + L-Glutamine + Alpha-D-Ribose 5-phosphate -> L-Glutamate + 3 H2O + H+ + Phosphate + Pyridoxal 5'-phosphate in the default. Pyridoxal-5-phosphate synthase, encoded by I6J27_13515 or (I6J27_13515 and I6J27_13520). MetaNetX MNXR103011.
- ATP + N2-Formyl-N1-(5-phospho-D-ribosyl)glycinamide + L-Glutamine + H2O -> ADP + 2-(Formamido)-N1-(5-phospho-D-ribosyl)acetamidine + L-Glutamate + H+ + Phosphate in the default. Phosphoribosylformylglycinamidine synthase (EC 6.3.5.3), encoded by I6J27_05210. Rhea 17129, 17130; MetaNetX MNXR138721.
- ATP + 2-(Formamido)-N1-(5-phospho-D-ribosyl)acetamidine -> ADP + 5-amino-1-(5-phospho-D-ribosyl)imidazole + Phosphate in the default. Phosphoribosylaminoimidazole synthase (EC 6.3.3.1), encoded by I6J27_05255. Rhea 23032, 23033; MetaNetX MNXR138720.
- 5-amino-1-(5-phospho-D-ribosyl)imidazole + H2O -> 4-Amino-5-hydroxymethyl-2-methylpyrimidine + Glycolaldehyde + 0.5 O2 + Phosphate + H+ in the default. 4 amino 5 hydroxymethyl 2 methylpyrimidine synthetase, encoded by I6J27_07830. MetaNetX MNXR95633.
- 4-Amino-5-hydroxymethyl-2-methylpyrimidine + ATP -> 4-Amino-2-methyl-5-phosphomethylpyrimidine + ADP + 2 H+ in the default. Hydroxymethylpyrimidine kinase (ATP) (EC 2.7.1.49), encoded by I6J27_09440 or I6J27_06650. MetaNetX MNXR143164.
- 4-Amino-2-methyl-5-phosphomethylpyrimidine + ATP + H+ -> 2-Methyl-4-amino-5-hydroxymethylpyrimidine diphosphate + ADP in the default. Phosphomethylpyrimidine kinase (EC 2.7.4.7), encoded by I6J27_09440. MetaNetX MNXR143305.
- 2-Methyl-4-amino-5-hydroxymethylpyrimidine diphosphate + H2O -> 4-Amino-2-methyl-5-phosphomethylpyrimidine + 2 H+ + Phosphate in the default. 2-Methyl-4-amino-5-hydroxymethylpyrimidine diphosphatase, encoded by I6J27_03350. MetaNetX MNXR142616.
- 5-amino-1-(5-phospho-D-ribosyl)imidazole + CO2 <-> 5-amino-1-(5-phospho-D-ribosyl)imidazole-4-carboxylate + 2 H+ in the default. Phosphoribosylaminoimidazole carboxylase (EC 4.1.1.21), encoded by I6J27_13160 or (I6J27_13160 and I6J27_13165). Rhea 10792, 10793; MetaNetX MNXR95646.
- 5-amino-1-(5-phospho-D-ribosyl)imidazole + H2O + NAD+ -> 4-Amino-2-methyl-5-phosphomethylpyrimidine + 2 Formate + 5 H+ + NADH in the default. 4-amino-2-methyl-5-phosphomethylpyrimidine synthetase, encoded by I6J27_07830. MetaNetX MNXR142626.
- ATP + CoA + Formate <-> AMP + Formyl-CoA(4-) + Diphosphate in the default. FORMCOAL, no gene assigned. MetaNetX MNXR99618.
- Formate (for_c) -> Formate (for_e) in the default. Formate transport via diffusion, encoded by I6J27_00290. Rhea 29679, 29680; MetaNetX MNXR99620.
- Formate (for_e) + H+ (h_e) -> Formate (for_c) + H+ (h_c) in the default. Formate transport in via proton symport, encoded by I6J27_00290. MetaNetX MNXR99621.
- Formate (for_e) <-> Formate (for_p) in the default. Formate transport via diffusion (extracellular to periplasm), no gene assigned. Rhea 29679, 29680; MetaNetX MNXR99620.
- Formate + 2 H+ + Ubiquinone-8 -> CO2 + H+ + Ubiquinol-8 in the default. Formate dehydrogenase (quinone-8) (periplasm), encoded by I6J27_11220 or I6J27_11225 or (I6J27_11220 and I6J27_11225). Rhea 29075, 29076; MetaNetX MNXR99478.
- Formate + 2 H+ + Ubiquinone-8 -> CO2 + H+ + Ubiquinol-8 in the default. Formate dehydrogenase (quinone-8) (periplasm) (EC 1.2.2.1), encoded by I6J27_11220 and I6J27_11225. MetaNetX MNXR99479.
- Formate + 2 H+ + Menaquinone 8 -> CO2 + H+ + Menaquinol 8 in the default. Formate Dehydrogenase (menaquinone-8) (periplasm), encoded by I6J27_11220 or I6J27_11225 or (I6J27_11220 and I6J27_11225). MetaNetX MNXR99480.
- 2 H+ + Menaquinol 8 + 0.5 O2 -> H2O + 2 H+ + Menaquinone 8 in the default. CYTBD2, encoded by I6J27_05330 and I6J27_05335 and I6J27_05340 and I6J27_05345. MetaNetX MNXR97032.
- FADH2 + Menaquinone 8 + 2 H+ -> FAD + Menaquinol 8 in the default. Menaquinone:FAD oxidoreductase, encoded by I6J27_04490. MetaNetX MNXR99213.
- 2 H+ + Menaquinol 8 + 0.5 O2 -> H2O + 2 H+ + Menaquinone 8 in the default. Cytochrome oxidase bd (menaquinol-8: 2 protons) (periplasm), encoded by I6J27_09275 and I6J27_03155. MetaNetX MNXR97032.
- Formate + 2 H+ + Menaquinone 8 -> CO2 + H+ + Menaquinol 8 in the default. Formate Dehydrogenase (menaquinone-8) (periplasm) (EC 1.2.2.1), encoded by I6J27_11220 and I6J27_11225. MetaNetX MNXR99481.
- 2 H+ + Menaquinol 8 + Nitrate -> H2O + 2 H+ + Menaquinone 8 + Nitrite in the default. Nitrate reductase (Menaquinol-8), encoded by I6J27_10740 and I6J27_10745 and I6J27_10750 and I6J27_10755. Rhea 29139, 29140; MetaNetX MNXR101988.
- Formate + 3 H+ + Menaquinone 8 -> CO2 + 2 H+ + Menaquinol 8 in the default. Formate Dehydrogenase (menaquinone-8) (periplasm) 2 protons (EC 1.2.2.1), encoded by I6J27_11225. MetaNetX MNXR99482.
- Menaquinol 8 + 2 Nitric oxide -> H2O + Menaquinone 8 + Nitrous oxide in the default. Nitric Oxide reductase (cytochrome b) periplasmic, encoded by I6J27_13565. MetaNetX MNXR102004.
- Glycolate + Menaquinone 8 -> Glyoxylate + Menaquinol 8 in the default. Glycolate oxidase, encoded by I6J27_10950. MetaNetX MNXR100340.
- Hydrogen + 2 H+ + Menaquinone 8 -> 2 H+ + Menaquinol 8 in the default. Hydrogenase (menaquinone8: 2 protons), encoded by I6J27_13825. Rhea 29051, 29052; MetaNetX MNXR100754.
- L-Lactate + Menaquinone 8 -> Menaquinol 8 + Pyruvate in the default. L-Lactate dehydrogenase (menaquinone) (EC 1.1.2.3), encoded by I6J27_12085 or (I6J27_10820 and I6J27_10825 and I6J27_10830). MetaNetX MNXR101275.
- L-Malate + Menaquinone 8 -> Menaquinol 8 + Oxaloacetate in the default. Malate dehydrogenase (menaquinone 8 as acceptor), encoded by I6J27_07960. Rhea 29087, 29088; MetaNetX MNXR101441.
- Nitrous oxide (n2o_e) <-> Nitrous oxide (n2o_p) in the default. Nitrious oxide transport via diffusion (extracellular to periplasm), no gene assigned. MetaNetX MNXR101797.
- Nitrite (no2_c) <-> Nitrite (no2_e) in the default. Nitrite transport, extracellular, encoded by I6J27_00290. Rhea 28983, 28984; MetaNetX MNXR101912.
- H+ (h_e) + Nitrite (no2_e) -> H+ (h_c) + Nitrite (no2_c) in the default. Nitrite transport in via proton symport, reversible, encoded by I6J27_00305 or I6J27_00290. MetaNetX MNXR101984.
- H+ (h_e) + Nitrite (no2_c) -> H+ (h_c) + Nitrite (no2_e) in the default. Nitrite transport out via proton antiport, encoded by I6J27_00305. Rhea 28979, 28980; MetaNetX MNXR101985.
- Nitrite (no2_c) + Nitrate (no3_p) -> Nitrite (no2_p) + Nitrate (no3_c) in the default. Nitrate transport in via nitrite antiport (periplasm), encoded by I6J27_10735. Rhea 28743, 28744; MetaNetX MNXR101995.
- H+ (h_p) + Nitrite (no2_p) -> H+ (h_c) + Nitrite (no2_c) in the default. Nitrite transport in via proton symport, reversible (periplasm), encoded by I6J27_10735. MetaNetX MNXR101984.
- 2 H+ + Nitrate + Ubiquinol-8 -> H2O + 2 H+ + Nitrite + Ubiquinone-8 in the default. Nitrate reductase (Ubiquinol-8), encoded by I6J27_10755 or (I6J27_10740 and I6J27_10745 and I6J27_10750 and I6J27_10755). Rhea 29147, 29148; MetaNetX MNXR101986.
- 3 H+ (h_p) + Succinate (succ_p) -> 3 H+ (h_c) + Succinate (succ_c) in the default. Succintate transport via proton symport (3 H) (periplasm), encoded by I6J27_09265 or I6J27_09585. MetaNetX MNXR104621.
- L-Malate (mal__L_p) + Succinate (succ_c) <-> L-Malate (mal__L_c) + Succinate (succ_p) in the default. Succinate:malate antiporter (periplasm), encoded by I6J27_09265 or I6J27_00750. Rhea 29327, 29328; MetaNetX MNXR97456.
- L-Malate + Ubiquinone-8 -> Oxaloacetate + Ubiquinol-8 in the default. Malate dehydrogenase (ubiquinone 8 as acceptor), encoded by I6J27_07960. Rhea 29083, 29084; MetaNetX MNXR101440.
- L-Malate + Menaquinone 7 -> Menaquinol 7 + Oxaloacetate in the default. Malate dehydrogenase (menaquinone 7 as acceptor), encoded by I6J27_07960.
- 2 H+ + Menaquinol 7 + 0.5 O2 -> H2O + 2 H+ + Menaquinone 7 in the default. Menaquinol oxidase  71 protons, no gene assigned. MetaNetX MNXR97037.
- L-Lactate + Menaquinone 7 -> Menaquinol 7 + Pyruvate in the default. Lactate-quinone oxidoreductase, encoded by I6J27_07960.
- Succinate (succ_c) + D-tartrate (tartr__D_p) <-> Succinate (succ_p) + D-tartrate (tartr__D_c) in the default. Succinate:D-tartrate antiporter (periplasm), encoded by I6J27_09265. Rhea 34763, 34764; MetaNetX MNXR104642.
- H2O + Leucylleucine <-> 2 L-Leucine in the default. Hydrolysis of Leucylleucine in the small intestine for cellular uptake (EC 3.4.13), encoded by I6J27_07165. MetaNetX MNXR101050.
- L-Leucine (leu__L_p) + Sodium (na1_p) <-> L-Leucine (leu__L_c) + Sodium (na1_c) in the default. L-leucine transport in via sodium symport, no gene assigned. Rhea 29263, 29264; MetaNetX MNXR101056.
- H2O + L-Threonine O-3-phosphate <-> Phosphate + L-Threonine in the default. Phospho-threonine phosphatase, no gene assigned.
- H+ (h_p) + L-Threonine (thr__L_c) -> H+ (h_c) + L-Threonine (thr__L_p) in the default. L-threonine efflux transport via proton antiport (periplasm), encoded by I6J27_02580 or I6J27_06395 or I6J27_13760. Rhea 28995, 28996; MetaNetX MNXR104851.
- H+ (h_p) + L-Threonine (thr__L_p) -> H+ (h_c) + L-Threonine (thr__L_c) in the default. L-threonine reversible transport via proton symport (periplasm), no gene assigned. Rhea 28883, 28884; MetaNetX MNXR104850.
- L-alanine-D-glutamate-meso-2,6-diaminoheptanedioate-D-alanine (LalaDgluMdapDala_e) <-> L-alanine-D-glutamate-meso-2,6-diaminoheptanedioate-D-alanine (LalaDgluMdapDala_p) in the default. LalaDgluMdapDala (pentapeptide) transport via diffusion (extracellular to periplasm), no gene assigned. MetaNetX MNXR95051.
- L-alanine-D-glutamate-meso-2,6-diaminoheptanedioate-D-alanine + H2O -> L-alanine-D-glutamate-meso-2,6-diaminoheptanedioate + D-Alanine in the default. Tetrapeptide L,D-carboxypeptidase (periplasm), encoded by I6J27_07245. MetaNetX MNXR95049.
- L-alanine-D-glutamate-meso-2,6-diaminoheptanedioate + ATP + H2O -> L-alanine-D-glutamate-meso-2,6-diaminoheptanedioate + ADP + H+ + Phosphate in the default. Tripeptide (LalaDgluMdap) transport via ABC system (periplasm), encoded by I6J27_01460 or I6J27_01475 or I6J27_06470. MetaNetX MNXR94970.
- L-alanine-D-glutamate-meso-2,6-diaminoheptanedioate + ATP + UDP-N-acetylmuramate -> ADP + H+ + Phosphate + UDP-N-acetylmuramoyl-L-alanyl-D-gamma-glutamyl-meso-2,6-diaminopimelate in the default. UDP-N-acetylmuramate:L-alanyl-gamma-D-glutamyl-meso-diaminopimelate ligase, no gene assigned. MetaNetX MNXR143440.
- D-Alanyl-D-alanine + ATP + UDP-N-acetylmuramoyl-L-alanyl-D-gamma-glutamyl-meso-2,6-diaminopimelate -> ADP + H+ + Phosphate + UDP-N-acetylmuramoyl-L-alanyl-D-glutamyl-meso-2,6-diaminopimeloyl-D-alanyl-D-alanine in the default. UDP-N-acetylmuramoyl-L-alanyl-D-glutamyl-meso-2,6-diaminopimeloyl-D-alanyl-D-alanine synthetase (EC 6.3.2.10), encoded by I6J27_07345. MetaNetX MNXR105094.
- D-Alanine + ATP + H2O -> ADP + D-Alanine + H+ + Phosphate in the default. D-alanine transport via ABC peptide transporter, no gene assigned.
- D-Alanine + FAD + H2O -> FADH2 + Ammonium + Pyruvate + 2 H+ in the default. D-Amino acid dehydrogenase (EC 1.4.99.1), encoded by I6J27_08435. MetaNetX MNXR97073.
- L-alanine-D-glutamate-meso-2,6-diaminoheptanedioate-D-alanine + ATP + H2O -> L-alanine-D-glutamate-meso-2,6-diaminoheptanedioate-D-alanine + ADP + H+ + Phosphate in the default. Tetrapeptide (LalaDgluMdapDala) transport via ABC system (periplasm), encoded by I6J27_01460 or I6J27_01475 or I6J27_06470. MetaNetX MNXR95050.
- L-alanine-D-glutamate-meso-2,6-diaminoheptanedioate-D-alanine + H2O -> L-alanine-D-glutamate-meso-2,6-diaminoheptanedioate + D-Alanine in the default. Tetrapeptide L,D-carboxypeptidase, no gene assigned. MetaNetX MNXR95049.
- 5-Dehydro-D-gluconate (5dglcn_e) <-> 5-Dehydro-D-gluconate (5dglcn_c) in the default. 5-Dehydro-D-gluconate transport (transport mechanism unknown - evidence from biolog data), no gene assigned.
- 5-Dehydro-D-gluconate (5dglcn_e) <-> 5-Dehydro-D-gluconate (5dglcn_p) in the default. 5-Dehydro-D-gluconate transport via diffusion (extracellular to periplasm), no gene assigned. MetaNetX MNXR95067.
- 5-Dehydro-D-gluconate (5dglcn_p) + H+ (h_p) -> 5-Dehydro-D-gluconate (5dglcn_c) + H+ (h_c) in the default. 5-Dehydro-D-gluconate transport via proton symport, reversible (periplasm), encoded by I6J27_12975. Rhea 28819, 28820; MetaNetX MNXR95066.
- 4-aminobenzoate-glutamate (abg4_e) + H+ (h_e) -> 4-aminobenzoate-glutamate (abg4_c) + H+ (h_c) in the default. ABG4t2, encoded by I6J27_12315.
- L-Arabinitol (abt__L_e) <-> L-Arabinitol (abt__L_c) in the default. L arabinitol transport via passive diffusion, no gene assigned. MetaNetX MNXR95190.
- L-Arabinose + H+ + NADPH <-> L-Arabinitol + NADP+ in the default. Arabinose reductase (EC 1.1.1.2, 1.1.1.21), encoded by I6J27_12160. MetaNetX MNXR95911.
- 4-Aminobutanoate (4abut_e) + H+ (h_e) -> 4-Aminobutanoate (4abut_c) + H+ (h_c) in the default. 4 aminobutyrate reversible transport in via proton symport, encoded by I6J27_11095. Rhea 28915, 28916; MetaNetX MNXR94994.
- 4-Aminobutanoate (4abut_e) <-> 4-Aminobutanoate (4abut_p) in the default. 4-aminobutyrate transport via diffusion (extracellular to periplasm), no gene assigned. Rhea 35035, 35036; MetaNetX MNXR94993.
- 4-Aminobutanoate + ATP + H2O -> 4-Aminobutanoate + ADP + H+ + Phosphate in the default. GABA transport via ABC system  periplasm, encoded by I6J27_08570.
- 4-Aminobutanoate (4abut_p) + H+ (h_p) -> 4-Aminobutanoate (4abut_c) + H+ (h_c) in the default. 4-aminobutyrate transport in via proton symport (periplasm), encoded by I6J27_11085. Rhea 28915, 28916; MetaNetX MNXR94994.
- 3-Oxotetradecanoyl-CoA + CoA -> Acetyl-CoA + Dodecanoyl-CoA (n-C12:0CoA) in the default. 3-ketoacyl-CoA thiolase, no gene assigned.
- N-Acetyl-D-glucosamine + Phosphoenolpyruvate -> N-Acetyl-D-glucosamine 6-phosphate + Pyruvate in the default. N-Acetyl-D-glucosamine transport via PEP:Pyr PTS, encoded by I6J27_04710 or (I6J27_08280 and I6J27_08295). MetaNetX MNXR95253.